# Jam2
Organism: Mus musculus
Protein name: Junctional adhesion molecule B

Ligands in cell-cell communication lists:
- F11r (Junctional adhesion molecule A): listed by Baccin 2020, ConnectomeDB2025, NicheNet v1; inferred from the human pair; membrane ligand; curators' verdict: correct; PMID 25119047
- Jam2 (Junctional adhesion molecule B): listed by Baccin 2020, CellChatDB v2, NicheNet v1; JAM signalling; cell-cell contact; KEGG: mmu04514; membrane ligand; curators' verdict: correct
- Jam3 (Junctional adhesion molecule C): listed by Baccin 2020, ConnectomeDB2025, NicheNet v1; membrane ligand; curators' verdict: correct; PMID 24357068
- Itga4 (Integrin alpha-4): listed by NicheNet v1; predicted
- Itga4+Itgb1: listed by Baccin 2020; membrane ligand; curators' verdict: correct
- Itgb1 (Integrin beta-1): listed by NicheNet v1; predicted